MNXR164831: reaction in the MetaNetX namespace

Reaction: 3-methylacetyl-(5R,7R,8R)-5,7,8-trihydroxynon-2-enoyl-[BryA polyketide synthase] = (3E,5S,7R,8R)-5,7,8-trihydroxy-3-(2-methoxy-2-oxoethylidene)nonanoyl-[BryA polyketide synthase]
Mass and charge balanced.
Compounds:
- 3-methylacetyl-(5R,7R,8R)-5,7,8-trihydroxynon-2-enoyl-[BryA polyketide synthase] (MNXM743754; metacycM:3-MAc-Tri-OH-Nonenoyl-BryA-PKS), C26H43N3O14PS*2, charge -1, SMILES [*]N[C@@H](COP(=O)([O-])OCC(C)(C)[C@@H](O)C(=O)NCCC(=O)NCCSC(=O)/C=C(\CC(=O)OC)C[C@H](O)C[C@@H](O)[C@@H](C)O)C([*])=O
- (3E,5S,7R,8R)-5,7,8-trihydroxy-3-(2-methoxy-2-oxoethylidene)nonanoyl-[BryA polyketide synthase] (MNXM743798; metacycM:Branched-Nonanoyl-BryA-PKS), C26H43N3O14PS*2, charge -1, SMILES [*]N[C@@H](COP(=O)([O-])OCC(C)(C)[C@@H](O)C(=O)NCCC(=O)NCCSC(=O)C/C(=C/C(=O)OC)C[C@H](O)C[C@@H](O)[C@@H](C)O)C([*])=O
EC numbers: 5.3.3

The same reaction in each source database:
- MetaCyc RXN-20467: 3-methylacetyl-(5R,7R,8R)-5,7,8-trihydroxynon-2-enoyl-[BryA polyketide synthase] => (3E,5S,7R,8R)-5,7,8-trihydroxy-3-(2-methoxy-2-oxoethylidene)nonanoyl-[BryA polyketide synthase]
